fluorene-9-bisphenol
Oryzias sinensis, Comparative Toxicogenomics Database, MeSH C000655605

Fluorene-9-bisphenol results in decreased expression of mRNA:
- AOX6, BCO1L, CYP19A1A, ESR1, FSHR, LCT, PNPLA4, RTN1A, VTG1, VTG2, VTG3, VTG5, ZP2.3, ZP2L1, ZP3A.1 (PMID 36443945)

Fluorene-9-bisphenol results in increased expression of mRNA:
- DMBX1A, SPATA7 (PMID 36443945)

Effects on cell and tissue processes:
- fluorene-9-bisphenol affects embryo development, in Embryo, Nonmammalian (PMID 36443945)
- fluorene-9-bisphenol affects eye development, in Embryo, Nonmammalian, Eye (PMID 36443945)
- fluorene-9-bisphenol results in decreased hatching, in Embryo, Nonmammalian (PMID 36443945)
- fluorene-9-bisphenol affects head development, in Embryo, Nonmammalian, Head (PMID 36443945)
- fluorene-9-bisphenol results in decreased oocyte development, in Ovary (PMID 36443945)
- fluorene-9-bisphenol results in decreased oviposition (PMID 36443945)
- fluorene-9-bisphenol affects skeletal system development, in Embryo, Nonmammalian, Spine (PMID 36443945)
